Jhy (MGI:MGI:1918239)
GO-CAM causal activity model. Organism: Mus musculus.

Annotated activities:
- Jhy acts causally upstream of or within axoneme assembly (occurs in ependymal cell; occurs in brain ventricle) [PMID 23906841]
- Jhy acts causally upstream of or within cerebrospinal fluid circulation (occurs in brain ventricle) [PMID 23906841]
- Jhy acts causally upstream of or within cell differentiation (occurs in radial glial cell; occurs in brain ventricle; results in maturation of ependymal cell) [PMID 29211732]
- Jhy acts causally upstream of or within regulation of establishment of planar polarity (occurs in brain ventricle; occurs in ependymal cell) [PMID 29211732]
- Jhy acts causally upstream of or within brain development [PMID 23906841]
- Jhy has no recorded molecular function [GO_REF:0000015]
- Jhy acts causally upstream of or within cerebrospinal fluid circulation (occurs in brain ventricle; occurs in ependymal cell) [PMID 29211732]
- Jhy acts causally upstream of or within motile cilium assembly (occurs in brain ventricle; occurs in ependymal cell) [PMID 29211732]
Other statements:
- Jhy has no recorded location [GO_REF:0000015]